8(R)-HETE
KEGG compound C14824
Also called: (5Z,9E,11Z,14Z)-(8R)-8-Hydroxyeicosa-5,9,11,14-tetraenoate; (5Z,9E,11Z,14Z)-(8R)-8-Hydroxyicosa-5,9,11,14-tetraenoate; (5Z,9E,11Z,14Z)-(8R)-8-Hydroxyeicosa-5,9,11,14-tetraenoic acid; (5Z,9E,11Z,14Z)-(8R)-8-Hydroxyicosa-5,9,11,14-tetraenoic acid

Properties:
- Formula: C20H32O3
- Exact mass: 320.2351
- Mol weight: 320.47

Pathways:
- Arachidonic acid metabolism (map00590)

Classification:
- Lipids > FA  Fatty acyls > FA03 Eicosanoids > FA0306 Hydroxy/hydroperoxyeicosatetraenoic acids

Cross-references:
- PubChem: 17395822
- ChEBI: 34484
- LIPIDMAPS: LMFA03060021
- J-GLOBAL: J867.978I
